Regulated entity: CXCR4
Type: protein
Organism: Homo sapiens
Identifier: P61073
Protein name: C-X-C chemokine receptor type 4

Curated causal relations that act on it:
CD74 (HLA class II histocompatibility antigen gamma chain) up-regulates CXCR4 by binding.
  Evidence (PMID 19665027; Homo sapiens, HEK-293 cell, monocyte): Cd74 forms functional complexes with cxcr4 that mediate mif-specific signaling.

CXCL12 (Stromal cell-derived factor 1) up-regulates CXCR4 by binding.
  Evidence (PMID 11859124; Homo sapiens): To study the role of the sdf-1/cxcr4-chemokine/receptor system as a regulator of vertebrate development, we isolated and characterized a cdna encoding sdf-1 of the lower vertebrate xenopus laevis (xsdf-1). Recombinant xsdf-1 was produced in insect cells, purified, and functionally characterized. Although xsdf-1 is only 64-66% identical with its mammalian counterparts, it is indistinguishable from human (h)sdf-1alpha in terms of activating both x. laevis cxcr4 and hcxcr4. Thus, both xsdf-1 and hsdf-1alpha promoted cxcr4-mediated activation of heterotrimeric g(i2) in a cell-free system and induced release of intracellular calcium ions in and chemotaxis of intact lymphoblastic cells.

MIF (Macrophage migration inhibitory factor) up-regulates the activity of CXCR4 by binding.
  Evidence (PMID 17435771; Mus musculus, monocyte): We identify the chemokine receptors CXCR2 and CXCR4 as functional receptors for MIF [] By activating both CXCR2 and CXCR4, MIF displays chemokine-like functions and acts as a major regulator of inflammatory cell recruitment and atherogenesis.

USP14 (Ubiquitin carboxyl-terminal hydrolase 14) stabilizes CXCR4 by deubiquitination.
  Evidence (PMID 26523394; Homo sapiens, HEK-293 cell): The physical interaction of CXCR4 and USP14 is paralleled by USP14-catalyzed deubiquitination of the receptor We also observed that ubiquitination of CXCR4 facilitated receptor degradation, whereas overexpression of USP14 or RNAi-induced knockdown of USP14 blocked CXCL12-mediated CXCR4 degradation

PIM1 (Serine/threonine-protein kinase pim-1) up-regulates the quantity of CXCR4 by phosphorylation at Ser339 (GKRGGHSsVSTESES).
  Evidence (PMID 26075720; Homo sapiens): Pim-1 and Pim-3 enhance phosphorylation and cell surface expression of CXCR4. When the in vitro phosphorylated fragments were detected with the anti-phospho (Ser339)-CXCR4 antibody, it became evident that both Pim-1 and Pim-3, but not Pim-2 can phosphorylate CXCR4 on Ser339 (XREF_FIG).

PIM3 (Serine/threonine-protein kinase pim-3) up-regulates the quantity of CXCR4 by phosphorylation at Ser339 (GKRGGHSsVSTESES).
  Evidence (PMID 26075720; Homo sapiens): Pim-1 and Pim-3 enhance phosphorylation and cell surface expression of CXCR4. The intracellular tail of CXCR4 can be phosphorylated in vitro at Ser339 by Pim-1 kinase and by Pim-3, as shown here, but not by Pim-2.

miR-146a (microRNA) increases the expression of CXCR4 by post transcriptional regulation (indirect).
  Evidence (PMID 20516212; Homo sapiens): MiR-221 strongly upregulated GAX.ZEB2 is upregulated by serum and downregulates GAX, while the expression of miR-221 upregulates GAX and downregulates ZEB2.

NFKB1 (Nuclear factor NF-kappa-B p105 subunit) up-regulates the quantity of CXCR4 by transcriptional activation.
  Evidence (PMID 12690099; Homo sapiens, MDA-MB-231 cell): In this report, we demonstrate that NF-κB regulates the motility of breast cancer cells by directly up-regulating the expression of CXCR4.

ERG (Transcriptional regulator ERG) increases the expression of CXCR4 by transcriptional regulation (indirect).
  Evidence (PMID 19396168; Homo sapiens): ADAMTS1 and CXCR4, two candidate genes strongly associated with cell migration, were upregulated in the presence of ERG overexpression.

SNAI2 (Zinc finger protein SNAI2) increases the expression of CXCR4 by transcriptional regulation (indirect).
  Evidence (PMID 22074556; Homo sapiens, prostate cancer cell line): We demonstrated that forced expression of SLUG elevated CXCR4 and CXCL12 expression in human prostate cancer cell lines PC3, DU145, 22RV1, and LNCaP; conversely, reduced expression of SLUG by shRNA downregulated CXCR4 and CXCL12 expression at RNA and protein levels in prostate cancer cells.

YBX1 (Y-box-binding protein 1) increases the expression of CXCR4 by transcriptional regulation (indirect).
  Evidence (PMID 17072343; Homo sapiens): YB-1 knockdown by siRNA upregulated 344 genes, including MDR1, thymidylate synthetase, S100 calcium binding protein and cyclin B, and downregulated 534 genes, including CXCR4, N-myc downstream regulated gene 1, E-cadherin and phospholipase C.

1-[[4-(1,4,8,11-tetrazacyclotetradec-1-ylmethyl)phenyl]methyl]-1,4,8,11-tetrazacyclotetradecane (chemical) down-regulates CXCR4 by chemical inhibition.
  Evidence (Other; Homo sapiens; Selleck)

GRK5 (G protein-coupled receptor kinase 5) down-regulates the quantity of CXCR4 by phosphorylation at Ser339 (GKRGGHSsVSTESES).
  Evidence (PMID 24632620; Homo sapiens): Conversely, GRK5 knock-down in cells with low WIP1 expression inhibited CXCR4 phosphorylation, increased cell membrane expression of CXCR4, and promoted medulloblastoma growth. Transfection of GRK5 into D556-WIP1 cells increased Ser339 phosphorylation of CXCR4 and reduced proliferation.

PRKCD (Protein kinase C delta type) down-regulates the activity of CXCR4 by phosphorylation at Ser338 (KGKRGGHsSVSTESE), Ser324 (LTSVSRGsSLKILSK), Ser339 (GKRGGHSsVSTESES), Ser325 (LTSVSRGsSLKILSK).
  Evidence (PMID 10521508; Homo sapiens): Therefore, internalization of CXCR4 in response to PMA appears to be mediated by activation of protein kinase C   However, mutation of the dileucine motif or the serines at positions 324, 325, 338, and 339 profoundly decreased internalization.

PRKD1 (Serine/threonine-protein kinase D1) down-regulates the quantity of CXCR4 by phosphorylation at Ser324 (LTSVSRGsSLKILSK), Ser325 (TSVSRGSsLKILSKG).
  Evidence (PMID 27127886; Homo sapiens): Inhibition of PKD activity restores membrane expression of CXCR4 and migration towards CXCL12 in BCR responsive cells in vitro. This cascade consisted on a novel BCR dependent pathway in which PI3K-delta phosphorylates PKD, which in turn phosphorylates CXCR4 at Ser 324/325.

has-mir-126-3p (microRNA) represses the expression of CXCR4 by post transcriptional regulation.
  Evidence (PMID 27517626; Homo sapiens): Our findings suggested that miR-126 acts as a tumor suppressor by inactivating the RhoA signaling pathway via CXCR4 in colon cancer. And miR-126 may serve as a prognostic marker for monitoring and treating colon cancer.

hsa-miR-1-5p (microRNA) represses the expression of CXCR4 by post transcriptional regulation.
  Evidence (PMID 21752897; Homo sapiens, thyroid cancer cell): MiR-1 affects CXCR4 protein synthesis by facilitating the specific degradation of CXCR4 mRNA.

hsa-miR-133b (microRNA) represses the expression of CXCR4 by post transcriptional regulation.
  Evidence (PMID 24330809; Homo sapiens, SW-480 cell): CXCR4 was shown to be a direct target of miR-133b by luciferase reporter assays, and transfection of miR-133b mimics inhibited invasion and stimulated apoptosis of SW-480 and SW-620 CRC cells.

hsa-miR-133b (microRNA) destabilizes CXCR4 by post transcriptional regulation.
  Evidence (PMID 24330809; Homo sapiens, HEK-293T cell): CXCR4 was shown to be a direct target of miR-133b by luciferase reporter assays, and transfection of miR-133b mimics inhibited invasion and stimulated apoptosis of SW-480 and SW-620 CRC cells.

hsa-miR-139-5p (microRNA) represses the expression of CXCR4 by post transcriptional regulation.
  Evidence (PMID 21925125; Homo sapiens, SGC-7901 cell): MiR-139 acts as a tumor suppressor by directly targeting CXCR4, a key metastasis-promoting receptor, but HER2 and CD44 suppress miR-139 expression through epigenetic mechanisms.
  Evidence (PMID 24318902; Homo sapiens, HEp-2 cell): Our results showed that miR-139 expression inhibits proliferation and metastasis of LSCC by repressing the functional expression of CXCR4 and CXCR4 was directly targeted by miR-139.

hsa-miR-146a (microRNA) represses the expression of CXCR4 by post transcriptional regulation.
  Evidence (PMID 23647548; Homo sapiens, MDA-MB-231 cell): Results indicated that CXCR4 expression was markedly reduced when miR-146a was over-expressed in MDA-MB-231 cells.
  Evidence (PMID 26045293; Homo sapiens, U-937 cell): MiR-146a overexpression in U937 cells induces a decrease of CXCR4 protein
  Evidence (PMID 20023696; Homo sapiens, HUVEC cell): Expression of CXCR4 was downregulated in clinical samples of KS and this was accompanied by increased expression of miR-146a. Our results demonstrate that K13-induced NF-κB activity suppresses CXCR4 via upregulation of miR-146a. Downregulation of CXCR4 expression by K13 may contribute to KS development by promoting the premature release of KSHV-infected endothelial progenitors into the circulation.

hsa-miR-150-3p (microRNA) represses the expression of CXCR4 by post transcriptional regulation.
  Evidence (PMID 26622579; Homo sapiens, CAPAN-2 cell): These results suggested that miRNA-150 may negatively regulate the expression of CXCR4 by directly targeting the 3′UTR of CXCR4 mRNA.

hsa-miR-622 (microRNA) represses the expression of CXCR4 by post transcriptional regulation.
  Evidence (PMID 30851425; Homo sapiens, HT-29 cell): These findings indicated that miR-622 can inhibit CXCR4 expression in CRC by directly targeting the CXCR4 3′-UTR.

hsa-miR-9-5p (microRNA) represses the expression of CXCR4 by post transcriptional regulation.
  Evidence (PMID 24170200; Homo sapiens, nasopharyngeal carcinoma cell line): The miR-9-mediated silencing of CXCR4 led to the inactivation of the p38 MAPK pathway.
  Evidence (PMID 24141785; Homo sapiens, SCC-9 cell): We demonstrated for the first time that miR-9 functions as a tumor-suppressive miRNA in OSCC via targeting CXCR4 and inhibiting the Wnt/β-catenin signaling pathway

hsa-mir-494-3p (microRNA) represses the expression of CXCR4 by post transcriptional regulation.
  Evidence (PMID 24644030; Homo sapiens, PC-3 cell): The constitutive overexpression of miR-494 downregulated the protein level of CXCR4, leading to suppression of proliferation, invasion, and migration of prostate cancer.
  Evidence (PMID 25955111; Homo sapiens, MDA-MB-231 cell): MiR-494 suppresses the progression of breast cancer through the Wnt/β-catenin signaling pathway, which is mediated by CXCR4.

GRK6 (G protein-coupled receptor kinase 6) destabilizes CXCR4 by ubiquitination (indirect).
  Evidence (PMID 30936203; Homo sapiens, HEK-293 cell): Taken together, our data suggest that GRK6 contributes to CXCR4 degradation by facilitating ubiquitination of CXCR4.